SMARCC2 (Homo sapiens): relations recorded in Comparative Toxicogenomics Database
This database curates links between chemicals and genes. Its gene-to-gene pairs are inferred by rule, often only because both genes are linked to the same chemical, so the cited papers may not show a direct effect.

SMARCC2 has its state changed by AQP7 [PMID 11972053, 32406909]; AQP9 [PMID 11972053, 19341753, 32406909]; AS3MT [PMID 28537708, 32406909]; CTSL [PMID 23968587, 32406909]; GSTO1 [PMID 16930657, 32406909]; OGA; PNP [PMID 12928150, 19248796, 32406909]; SLCO1B1 [PMID 16479312, 32406909].
SMARCC2 is affected by (-)-demecolcine [PMID 23649840]; 17beta-estradiol [PMID 19167446]; CGP 52608 [PMID 28238834]; Cuprizon [PMID 34122009]; FR900359 [PMID 37730182]; acrylamide [PMID 32763439]; aristolochic acid A [PMID 33212167]; arsenite(3-) [PMID 32406909]; bisphenol A [PMID 20678512]; butanal [PMID 26079696]; caffeine [PMID 35688186]; clozapine [PMID 34122009]; cobalt dichloride [PMID 19320972]; coumarin [PMID 35688186]; crocidolite asbestos [PMID 17331233]; doxorubicin [PMID 29803840]; enzyme inhibitor [PMID 23301498]; fulvestrant [PMID 24169358]; ivermectin [PMID 32959892]; lead(0) [PMID 19921347]; menadione [PMID 20044591]; paracetamol [PMID 29067470]; tert-butyl hydroperoxide [PMID 15336504]; thimerosal [PMID 27188386]; valproic acid [PMID 28001369].
SMARCC2 is in a complex with G3BP1; RORA.